ModelSEED biochemistry: compounds

5alpha-Androstane-2beta-fluoro-17beta-ol-3-one acetate (cpd10586): formula C21H31FO3, charge 0, mass 350.0; SMILES CC(=O)O[C@H]1CC[C@H]2[C@@H]3CC[C@H]4CC(=O)[C@@H](F)C[C@]4(C)[C@H]3CC[C@]12C; InChIKey WACIVNIHJKQSFP-NSFMUAGPSA-N; synonyms (2beta,5alpha,17beta)-17-(Acetyloxy)-2-fluoro-androstan-3-one; KEGG C14889
6beta-Methyltestosterone (cpd10587): formula C20H30O2, charge 0, mass 302.0; SMILES C[C@@H]1C[C@H]2[C@@H]3CC[C@H](O)[C@@]3(C)CC[C@@H]2[C@@]2(C)CCC(=O)C=C12; InChIKey QRHBXQAFGLVWFW-BEQVDIJNSA-N; synonyms 17beta-Hydroxy-6beta-methylandrost-4-en-3-one; KEGG C14890
7alpha-Hydroxy-17alpha-methyltestosterone (cpd10588): formula C20H30O3, charge 0, mass 318.0; SMILES C[C@]12CCC(=O)C=C1C[C@@H](O)[C@@H]1[C@@H]2CC[C@@]2(C)[C@H]1CC[C@]2(C)O; InChIKey HBNWWAPEFHXKKT-QMNUTNMBSA-N; synonyms 7alpha,17beta-Dihydroxy-17alpha-methylandrost-4-en-3-one; KEGG C14891
17-Allylestra-1,3,5(10)-triene-3,17beta-diol (cpd10589): formula C21H28O2, charge 0, mass 312.0; SMILES C=CC[C@]1(O)CC[C@H]2[C@@H]3CCc4cc(O)ccc4[C@H]3CC[C@@]21C; InChIKey XEKBJRSLNPZRAN-MJCUULBUSA-N; KEGG C14892
2-(4-Chlorophenyl)-3-phenyl-3-(2-pyridinyl)acrylonitrile (cpd10590): formula C20H13ClN2, charge 0, mass 316.0; SMILES N#C/C(=C(\c1ccccc1)c1ccccn1)c1ccc(Cl)cc1; InChIKey DTMPHIBDOAJNRF-ZZEZOPTASA-N; KEGG C14893
3',6'-Dihydroxy-2',4,4'-trimethoxy-chalcone (cpd10591): formula C18H18O6, charge 0, mass 330.0; SMILES COc1ccc(/C=C/C(=O)c2c(O)cc(OC)c(O)c2OC)cc1; InChIKey JWFZPJWPSOPULW-RMKNXTFCSA-N; synonyms 1-(3,6-Dihydroxy-2,4-dimethoxyphenyl)-3-(4-methoxyphenyl)-2-propen- 1-one; 1-(3,6-Dihydroxy-2,4-dimethoxyphenyl)-3-(4-methoxyphenyl)-2-propen-1-one; KEGG C14894
1-(2-Hydroxy-3,4,5,6-tetramethoxyphenyl)-3-(2,3,4,6- tetramethoxyphenyl)-2-propen-1-one (cpd10592): formula C23H28O10, charge 0, mass 464.0; SMILES COc1cc(OC)c(OC)c(OC)c1/C=C/C(=O)c1c(O)c(OC)c(OC)c(OC)c1OC; InChIKey HPTDGVAHRUTYLD-MDZDMXLPSA-N; synonyms 1-(2-Hydroxy-3,4,5,6-tetramethoxyphenyl)-3-(2,3,4,6-tetramethoxyphenyl)-2-propen-1-one; KEGG C14895
1-Methyl-6-(1,2,3,4-tetrahydro-6-methoxy-2-naphthyl)-2(1H)-pyridone (cpd10593): formula C17H19NO2, charge 0, mass 269.0; SMILES COc1ccc2c(c1)CCC(c1cccc(=O)n1C)C2; InChIKey ACFSRZSOLKNILS-UHFFFAOYSA-N; KEGG C14896
p-(3,4-Dihydro-6-methoxy-2-naphthyl)phenol (cpd10594): formula C17H16O2, charge 0, mass 252.0; SMILES COc1ccc2c(c1)CC=C(c1ccc(O)cc1)C2; InChIKey NGQMDRGPWKTIOK-UHFFFAOYSA-N; KEGG C14897
4,4a,5,6,7,8-Hexahydro-6-(p-hydroxyphenyl)-2(3H)-naphthalenone (cpd10595): formula C16H18O2, charge 0, mass 242.0; SMILES O=C1C=C2CCC(c3ccc(O)cc3)CC2CC1; InChIKey XPJANFHNOXAWAT-UHFFFAOYSA-N; KEGG C14898
6-(1,2,3,4-Tetrahydro-6-methoxy-2-naphthyl)-2(1H)-pyridone (cpd10597): formula C16H17NO2, charge 0, mass 255.0; SMILES COc1ccc2c(c1)CCC(c1cccc(=O)[nH]1)C2; InChIKey ZJPDJIYPZYRXEC-UHFFFAOYSA-N; KEGG C14900
1-Methyl-6-(1,2,3,4-tetrahydro-6-hydroxy-2-naphthyl)-2(1H)-pyridone (cpd10598): formula C16H17NO2, charge 0, mass 255.0; SMILES Cn1c(C2CCc3cc(O)ccc3C2)cccc1=O; InChIKey APBIVLKQBBISBA-UHFFFAOYSA-N; KEGG C14901
6-(1,2,3,4-Tetrahydro-6-hydroxy-2-naphthyl)-2(1H)-pyridone (cpd10599): formula C15H15NO2, charge 0, mass 241.0; SMILES O=c1cccc(C2CCc3cc(O)ccc3C2)[nH]1; InChIKey JGEYQYCTIZLFCB-UHFFFAOYSA-N; KEGG C14902
2,3-Bis(p-hydroxyphenyl)acrylonitrile (cpd10600): formula C15H11NO2, charge 0, mass 237.0; SMILES N#C/C(=C\c1ccc(O)cc1)c1ccc(O)cc1; InChIKey UAUCPJKNJJZFOE-UKTHLTGXSA-N; KEGG C14903
alpha-(p-Methoxyphenyl)-3-pyridineacrylonitrile (cpd10601): formula C15H12N2O, charge 0, mass 236.0; SMILES COc1ccc(/C(C#N)=C/c2cccnc2)cc1; InChIKey RQWSCDRFGHLEGJ-NTEUORMPSA-N; KEGG C14904
2-Chloro-beta-(4-chlorophenyl)phenethyl alcohol (cpd10602): formula C14H12Cl2O, charge 0, mass 266.0; SMILES OCC(c1ccc(Cl)cc1)c1ccccc1Cl; InChIKey QDWRDRBFKBWHQR-UHFFFAOYSA-N; KEGG C14905
(5alpha,17beta)-3-Methyl-androst-2-en-17-ol (cpd10603): formula C20H32O, charge 0, mass 288.0; SMILES CC1=CC[C@@]2(C)[C@@H](CC[C@@H]3[C@@H]2CC[C@]2(C)[C@@H](O)CC[C@@H]32)C1; InChIKey QAIMFJMXMJSLSI-RBZZARIASA-N; KEGG C14906
7alpha,17beta-Dihydroxyandrosta-1,4-dien-3-one (cpd10604): formula C19H26O3, charge 0, mass 302.0; SMILES C[C@]12CC[C@H]3[C@@H]([C@H](O)C=C4CC(=O)C=C[C@@]43C)[C@@H]1CC[C@@H]2O; InChIKey SSFAKGBDNOWDKW-JUKXBMAYSA-N; KEGG C14907
3-Ethyl-1,3,4,6,7,11b-hexahydro-9,10-dimethoxy-2H- benzo[a]quinolizin-2-one (cpd10605): formula C17H23NO3, charge 0, mass 289.0; SMILES CCC1CN2CCc3cc(OC)c(OC)cc3C2CC1=O; InChIKey BOBCQOOZINHVMK-UHFFFAOYSA-N; synonyms 3-Ethyl-1,3,4,6,7,11b-hexahydro-9,10-dimethoxy-2H-benzo[a]quinolizin-2-one; KEGG C14908
4,4-Difluoro-17beta-hydroxy-17alpha-methyl-androst-5-en-3-one (cpd10607): formula C20H28F2O2, charge 0, mass 338.0; SMILES C[C@]12CCC(=O)C(F)(F)C1=CC[C@@H]1[C@@H]2CC[C@@]2(C)[C@H]1CC[C@]2(C)O; InChIKey XRZWBBRIKOQLPC-TULRTYAESA-N; KEGG C14910
17beta-Hydroxy-2-oxa-5alpha-androstan-3-one (cpd10608): formula C18H28O3, charge 0, mass 292.0; SMILES C[C@]12COC(=O)C[C@@H]1CC[C@@H]1[C@@H]2CC[C@]2(C)[C@@H](O)CC[C@@H]12; InChIKey KMTXKMXDKGLFCK-DJUKHWRNSA-N; KEGG C14911
1,2,4,5-Tetrahydrotestolactone (cpd10609): formula C19H28O3, charge 0, mass 304.0; SMILES C[C@]12CCC(=O)C[C@@H]1CC[C@@H]1[C@@H]2CC[C@]2(C)OC(=O)CC[C@@H]12; InChIKey CXFWIKINSICEBC-ARKCUIHYSA-N; synonyms D-Homo-17a-oxa-5alpha-androstane-3,17-dione; KEGG C14912
17beta-Hydroxy-4-oxa-5alpha-androstan-3-one acetate (cpd10610): formula C20H30O4, charge 0, mass 334.0; SMILES CC(=O)O[C@H]1CC[C@H]2[C@@H]3CC[C@H]4OC(=O)CC[C@]4(C)[C@H]3CC[C@]12C; InChIKey RTUBLLIENXGPSS-SHUFMVBLSA-N; KEGG C14913
3beta-Chloro-N,N-bis(2-chloroethyl)-androst-5-en-17beta-amine (cpd10611): formula C23H37Cl3N, charge 1, mass 432.0; SMILES C[C@]12CC[C@H]3[C@@H](CC=C4C[C@@H](Cl)CC[C@@]43C)[C@@H]1CC[C@@H]2[NH+](CCCl)CCCl; InChIKey WSFHWKVFVZZVNI-FQJIPJFPSA-O; KEGG C14914
3-(2,4-Cyclopentadien-1-ylidene)-5alpha-androstan-17beta-ol (cpd10612): formula C24H34O, charge 0, mass 338.0; SMILES C[C@]12CCC(=C3C=CC=C3)C[C@@H]1CC[C@@H]1[C@@H]2CC[C@]2(C)[C@@H](O)CC[C@@H]12; InChIKey OYOVFIJVSKWVLT-LQDRYOBXSA-N; KEGG C14915
Nirvanol (cpd10613): formula C11H12N2O2, charge 0, mass 204.0; SMILES CCC1(c2ccccc2)NC(=O)NC1=O; InChIKey UDTWZFJEMMUFLC-UHFFFAOYSA-N; KEGG C14916
9-Thiocyanato-androst-4-ene-3,11,17-trione (cpd10614): formula C20H23NO3S, charge 0, mass 357.0; SMILES C[C@]12CCC(=O)C=C1CC[C@H]1[C@@H]3CCC(=O)[C@@]3(C)CC(=O)[C@@]12SC#N; InChIKey DWIXJBBZGSOVLL-ZESOOZHZSA-N; KEGG C14917
9-Bromo-16alpha-methyl-pregn-4-ene-3,11,20-trione (cpd10615): formula C22H29BrO3, charge 0, mass 421.0; SMILES CC(=O)[C@H]1[C@H](C)C[C@H]2[C@@H]3CC=C4CC(=O)CC[C@]4(C)[C@@]3(Br)C(=O)C[C@@]21C; InChIKey CKTOACIUODQLGZ-VMYXTEHFSA-N; KEGG C14918
17beta-Hydroxy-2alpha-(methoxymethyl)-17-methyl-5alpha-androstan-3- one (cpd10616): formula C22H36O3, charge 0, mass 348.0; SMILES COC[C@@H]1C[C@@]2(C)[C@@H](CC[C@@H]3[C@@H]2CC[C@@]2(C)[C@H]3CC[C@]2(C)O)CC1=O; InChIKey WACMAERIMWMBMZ-BOQKZASQSA-N; synonyms 17beta-Hydroxy-2alpha-(methoxymethyl)-17-methyl-5alpha-androstan-3-one; KEGG C14919
N-(6-Oxo-6H-dibenzo[b,d]pyran-3-yl)acetamide (cpd10617): formula C15H11NO3, charge 0, mass 253.0; SMILES CC(=O)Nc1ccc2c(c1)oc(=O)c1ccccc12; InChIKey SXZBHKWBYLGFFJ-UHFFFAOYSA-N; KEGG C14920
3-Oxo-N-phenyl-N-(phenylmethyl)butanamide (cpd10618): formula C17H17NO2, charge 0, mass 267.0; SMILES CC(=O)CC(=O)N(Cc1ccccc1)c1ccccc1; InChIKey GCHBRJVXCCESDN-UHFFFAOYSA-N; KEGG C14921
15beta-Hydroxy-7alpha-mercapto-pregn-4-ene-3,20-dione 7-acetate (cpd10619): formula C23H32O4S, charge 0, mass 404.0; SMILES CC(=O)S[C@@H]1C=C2CC(=O)CC[C@]2(C)[C@H]2CC[C@@]3(C)[C@H]([C@H]12)[C@H](O)C[C@@H]3C(C)=O; InChIKey ARPCYBJJLYQXPM-SSKFVTQDSA-N; KEGG C14922
12alpha-(Chloromethyl)-12-hydroxy-pregn-4-ene-3,20-dione (cpd10620): formula C22H31ClO3, charge 0, mass 378.0; SMILES CC(=O)[C@H]1CC[C@H]2[C@@H]3CC=C4CC(=O)CC[C@]4(C)[C@H]3C[C@](O)(CCl)[C@]12C; InChIKey GXSGOAKGHCBUKR-VUIPWDCGSA-N; KEGG C14923
3beta,21-Dihydroxy-pregna-5,7,9(11)-trien-20-one diacetate (cpd10621): formula C25H32O5, charge 0, mass 412.0; SMILES CC(=O)OCC(=O)[C@H]1CC[C@H]2C3=CC=C4C[C@@H](OC(C)=O)CC[C@]4(C)C3=CC[C@]12C; InChIKey VFSIJASPRGEZJU-PZLPAFFHSA-N; KEGG C14924
17beta-Hydroxy-2-methylandrost-1,4-dien-3-one (cpd10622): formula C20H28O2, charge 0, mass 300.0; SMILES CC1=C[C@@]2(C)C(=CC1=O)CC[C@H]1[C@@H]3CC[C@H](O)[C@@]3(C)CC[C@@H]12; InChIKey KRLNSPRYFLSTPO-GJCUDGATSA-N; KEGG C14925
2-Morpholinomethylestrone (cpd10623): formula C23H31NO3, charge 0, mass 369.0; SMILES C[C@]12CC[C@@H]3c4cc(CN5CCOCC5)c(O)cc4CC[C@H]3[C@@H]1CCC2=O; InChIKey FJWJRQPFLAFCSE-KQZHTCIUSA-N; synonyms 3-Hydroxy-2-(4-morpholinylmethyl)estra-1,3,5(10)-trien-17-one; KEGG C14926
N-(6-Oxo-6H-dibenzo[b,d]pyran-2-yl)methanesulfonamide (cpd10624): formula C14H11NO4S, charge 0, mass 289.0; SMILES CS(=O)(=O)Nc1ccc2oc(=O)c3ccccc3c2c1; InChIKey GYWNNCXXIZAQAK-UHFFFAOYSA-N; KEGG C14927
17-[[3-(1-Pyrrolidinyl)propyl]imino]androst-5-en-3beta-ol acetate (cpd10625): formula C28H45N2O2, charge 1, mass 440.0; SMILES CC(=O)O[C@H]1CC[C@@]2(C)C(=CC[C@@H]3[C@@H]2CC[C@]2(C)/C(=N/CCC[NH+]4CCCC4)CC[C@@H]32)C1; InChIKey GHSYWLKHFMASTM-SWTXWOMWSA-O; KEGG C14928
17beta-Hydroxy-16alpha-methoxy-androst-4-en-3-one (cpd10626): formula C20H30O3, charge 0, mass 318.0; SMILES CO[C@@H]1C[C@H]2[C@@H]3CC=C4CC(=O)CC[C@]4(C)[C@H]3CC[C@]2(C)[C@H]1O; InChIKey DNJYRDDTGMYSKF-GRLHSABHSA-N; KEGG C14929
3-Methoxy-androsta-3,5-diene-7,17-dione (cpd10627): formula C20H26O3, charge 0, mass 314.0; SMILES COC1=CC2=CC(=O)[C@@H]3[C@H](CC[C@]4(C)C(=O)CC[C@@H]34)[C@@]2(C)CC1; InChIKey AUFJJDNCJZQOKS-ZESOOZHZSA-N; KEGG C14930
16-Butyl-3-methoxy-estra-1,3,5(10)-triene-16beta,17beta-diol (cpd10628): formula C23H34O3, charge 0, mass 358.0; SMILES CCCC[C@]1(O)C[C@H]2[C@@H]3CCc4cc(OC)ccc4[C@H]3CC[C@]2(C)[C@H]1O; InChIKey YGVYDWADHKYSHH-PZORDLPLSA-N; KEGG C14931
11beta-Hydroxy-5alpha-androstan-17-one (cpd10629): formula C19H30O2, charge 0, mass 290.0; SMILES C[C@]12CCCC[C@@H]1CC[C@@H]1[C@@H]2[C@@H](O)C[C@]2(C)C(=O)CC[C@@H]12; InChIKey GATQSSNSIBFJTG-CUGOLFLRSA-N; KEGG C14932
17-Propyl-5alpha-androst-2-en-17beta-ol (cpd10630): formula C22H36O, charge 0, mass 316.0; SMILES CCC[C@]1(O)CC[C@H]2[C@@H]3CC[C@H]4CC=CC[C@]4(C)[C@H]3CC[C@@]21C; InChIKey CTFZTEDAUHSZSC-DHGBTQKMSA-N; KEGG C14933
16-Propyl-3-methoxy-estra-1,3,5(10)-triene-16beta,17beta-diol (cpd10631): formula C22H32O3, charge 0, mass 344.0; SMILES CCC[C@]1(O)C[C@H]2[C@@H]3CCc4cc(OC)ccc4[C@H]3CC[C@]2(C)[C@H]1O; InChIKey CVNVHOYBHQEWMN-BTOHRNCKSA-N; KEGG C14934
m-(beta-Acetyl-alpha-ethyl-p-hydroxyphenethyl)benzoic acid (cpd10632): formula C19H19O4, charge -1, mass 311.0; SMILES CCC(c1cccc(C(=O)[O-])c1)C(C(C)=O)c1ccc(O)cc1; InChIKey SQTDYMQRTGUSGR-UHFFFAOYSA-M; KEGG C14935
2-(p-Methoxyphenyl)-3-(m-chlorophenyl)acrylonitrile (cpd10633): formula C16H12ClNO, charge 0, mass 269.0; SMILES COc1ccc(/C(C#N)=C/c2cccc(Cl)c2)cc1; InChIKey CQJMTOOEWQBWPO-NTEUORMPSA-N; KEGG C14936
6beta-(Dimethylamino)-3beta,5-dihydroxy-5alpha-pregnan-20-one (cpd10634): formula C23H40NO3, charge 1, mass 378.0; SMILES CC(=O)[C@H]1CC[C@H]2[C@@H]3C[C@@H]([NH+](C)C)[C@@]4(O)C[C@@H](O)CC[C@]4(C)[C@H]3CC[C@]12C; InChIKey YZLCCXCWOSVNPY-PWFQONRBSA-O; KEGG C14937
N-[(4-Chlorophenyl)methyl]-N-ethyl-2-pyridinamine (cpd10635): formula C14H15ClN2, charge 0, mass 246.0; SMILES CCN(Cc1ccc(Cl)cc1)c1ccccn1; InChIKey QHULOZHOGAMTGE-UHFFFAOYSA-N; KEGG C14938
6alpha-Methyl-11beta,17alpha-dihydroxyprogesterone (cpd10636): formula C22H32O4, charge 0, mass 360.0; SMILES CC(=O)[C@@]1(O)CC[C@H]2[C@@H]3C[C@H](C)C4=CC(=O)CC[C@]4(C)[C@H]3[C@@H](O)C[C@@]21C; InChIKey VSGTWMOZGFNRPM-RSWUNGFYSA-N; synonyms 11beta-17-Dihydroxy-6alpha-methylpregn-4-ene-3,20-dione; KEGG C14939
2,3-Dihydro-2-(4-hydroxyphenyl)-5,6,7,8-tetramethoxy-4H-1- benzopyran-4-one (cpd10637): formula C19H20O7, charge 0, mass 360.0; SMILES COc1c(OC)c(OC)c2c(c1OC)OC(c1ccc(O)cc1)CC2=O; InChIKey LLAJMCLDOPZLSR-UHFFFAOYSA-N; synonyms 2,3-Dihydro-2-(4-hydroxyphenyl)-5,6,7,8-tetramethoxy-4H-1-benzopyran-4-one; KEGG C14940